L-glutamine biosynthesis I

Organism: Escherichia coli K-12 MG1655
Source: EcoCyc 27.1

Reactions in order:
1. ammonium + L-glutamate + ATP => H+ + L-glutamine + ADP + phosphate (EC 6.3.1.2; GLUTAMINESYN-RXN)
   enzyme: glutamine synthetase, encoded by glnA (b3870); cofactors: Mn2+; inhibited by AMP, D,L-α-methylphosphinothricin (competitive), carbamoyl phosphate, 2-amino-4-[(phosphonomethyl)hydroxy-phosphinyl]butanoate, D,L-cyclohexanephosphinothricin (competitive), D,L- γ-hydroxyphosphinothricin (competitive), L-alanine (competitive), L-serine, glycine, L-tryptophan, CTP, γ-methylphosphinothricin (competitive), D-glucosamine-6-phosphate, L-methionine-D,L-sulphoximine (competitive), L-phophinothricin (competitive), L-histidine; Km ammonium 100 µM, ATP 0.6 µM, L-glutamate 50 µM, ATP 200 µM, L-glutamate 3300 µM, L-glutamate 70 µM, ATP 1.5 µM; kcat L-glutamate 2 /s, ATP 36 /s; evidence: experimental, PMID 1967948, 4860919, 6102984. Note: Although this reaction can be reconstituted with either Mg2+ or Mn2+, the presence of the manganese ion in the actual protein suggests that Mn2+ is the in vivo cofactor [PMID 8153, 4860919, 28753, 27502, 27503, 6145412, 235974]. The pH optimum differs depending on the adenylylation state of the enzyme, shifting from pH 8 to pH 6.5 with increasing adenylylation [PMID 15996098].  The reverse reaction can be carried out only by unadenylated GlnA, and proceeds at 2% of the rate of the forward reaction [PMID 6107298].  Glutamine synthetase is effectively unable to use R-glutamate instead of L-glutamate, unlike many archaeal glutamine synthetases [PMID 11571143].

Genes (1): glnA

Identifier: GLNSYN-PWY
Synonyms: L-glutamine - L-glutamate pathway
Pathway class: Ammonia Assimilation; Glutamine Biosynthesis
Linked pathways: L-glutamate -> transport of L-glutamate -> transport of glutamate -> L-glutamate:H+ symporter
Evidence: experimental

Summary:
General background

The amino acid glutamine is a constituent of proteins and a nitrogen donor for many biosynthetic reactions, including the biosynthesis of amino acids, purines, pyrimidines, glucosamime and carbamoyl phosphate. The biosynthesis of glutamine is catalyzed by glutamine synthetase, a key enzyme of nitrogen metabolism found in all domains of life. Phylogenetic analysis of glutamine synthetase genes has suggested that they are among the oldest functioning genes in the history of evolution [PMID 8096645]. In microorganisms and plants, glutamine synthetase (also known as GS) has a role in ammonia assimilation in combination with glutamate synthase (glutamine:α-oxoglutarate aminotransferase, or GOGAT) as indicated by the pathway links and pathways (ammonia assimilation cycle III and superpathway of ammonia assimilation (plants)). This is known as the GS/GOGAT pathway.

About this pathway

This pathway serves as a major mechanism of ammonia assimilation during nitrogen limitation. It has only one reaction, which is catalyzed by glutamine synthetase. There are three types of glutamine synthetase, differing in number of subunits. Glutamine synthetase type I is found mostly in bacteria and archaea, including E. coli (reviewed in [PMID 11585846]). It is a well-studied homododecamer built from two back-to-back hexameric rings [PMID 5336023, 242004, 241853, 3654, 28418]. The enzyme contains two metal-binding sites (n1 and n2) to which Mg2+ or Mn2+ can bind. Binding at the n1 site leads to stabilization of the protein and facilitates the binding of glutamate to the catalytic site, whereas metal binding to the n2 site is implicated in phosphoryl transfer (reviewed in: Stadtman E. R (2004) "Regulation of Glutamine Synthetase Activity." EcoSal 3.6.1.6.
